MNXR118268: thiol S-methyltransferase

Reaction: S-adenosyl-L-homocysteine (MNXM1102167) + H(+) (MNXM1) + thioanisole (MNXM727006) = S-adenosyl-L-methionine (MNXM1363767) + thiophenol (MNXM87071)
Mass and charge balanced.
Compounds:
- S-adenosyl-L-homocysteine (MNXM1102167; chebi:57856), C14H20N6O5S, charge 0, SMILES NC1=NC=NC2=C1N=CN2[C@@H]1O[C@H](CSCC[C@H]([NH3+])C(=O)[O-])[C@@H](O)[C@H]1O
- H(+) (MNXM1; mnx:PROTON), H, charge 1, SMILES [H+]
- thioanisole (MNXM727006; chebi:134281), C7H8S, charge 0, SMILES CSC1=CC=CC=C1
- S-adenosyl-L-methionine (MNXM1363767; chebi:59789), C15H23N6O5S, charge 1, SMILES C[S+](CC[C@H]([NH3+])C(=O)[O-])C[C@H]1O[C@@H](N2C=NC3=C2N=CN=C3N)[C@H](O)[C@@H]1O
- thiophenol (MNXM87071; chebi:48498), C6H6S, charge 0, SMILES SC1=CC=CC=C1
EC numbers: 2.1.1.9 (thiol S-methyltransferase)

The same reaction in each source database:
- MetaCyc RXN-13726: S-adenosyl-L-methionine + thiophenol => thioanisole + S-adenosyl-L-homocysteine
- ModelSEED rxn45874: S-Adenosyl-L-methionine + thiophenol = S-Adenosyl-homocysteine + (methylsulfanyl)benzene
